Microplastics
Rattus norvegicus, Comparative Toxicogenomics Database, MeSH D000080545

Interactions in context:
- [Microplastics results in increased abundance of Polystyrenes] which results in increased expression of and results in increased cleavage of CASP1 protein (PMID 39087870)
- [Microplastics results in increased abundance of Polystyrenes] which results in increased expression of CASP1 mRNA (PMID 39087870)
- [Microplastics results in increased abundance of Polystyrenes] which results in increased expression of and results in increased cleavage of GSDMD protein (PMID 39087870)
- [Microplastics results in increased abundance of Polystyrenes] which results in increased expression of GSDMD mRNA (PMID 39087870)
- [Polystyrenes results in increased abundance of Microplastics] which results in increased expression of IKBKB mRNA (PMID 39971085)
- [Polystyrenes results in increased abundance of Microplastics] which results in increased expression of IKBKB protein (PMID 39971085)
- [Microplastics results in increased abundance of Polystyrenes] which results in increased expression of IL10 protein (PMID 39087870)
- [Polystyrenes results in increased abundance of Microplastics] which results in increased expression of IL1B protein (PMID 39971085)
- [Microplastics results in increased abundance of Polystyrenes] which results in increased expression of IL6 protein (PMID 39087870)
- [Polystyrenes results in increased abundance of Microplastics] which results in increased expression of IL6 protein (PMID 39971085)
- [Polystyrenes results in increased abundance of Microplastics] which results in increased expression of MYD88 mRNA (PMID 39971085)
- [Polystyrenes results in increased abundance of Microplastics] which results in increased expression of MYD88 protein (PMID 39971085)
- [Microplastics results in increased abundance of Polystyrenes] which results in increased expression of NLRP3 mRNA (PMID 39087870)
- [Microplastics results in increased abundance of Polystyrenes] which results in increased expression of NLRP3 protein (PMID 39087870)
- [Polystyrenes results in increased abundance of Microplastics] which results in decreased expression of PTGER2 mRNA (PMID 39971085)
- [Polystyrenes results in increased abundance of Microplastics] which results in decreased expression of PTGS2 mRNA (PMID 39971085)
- [Polystyrenes results in increased abundance of Microplastics] which results in decreased expression of PTGS2 protein (PMID 39971085)
- [Polystyrenes results in increased abundance of Microplastics] which results in increased expression of TLR4 mRNA (PMID 39971085)
- [Polystyrenes results in increased abundance of Microplastics] which results in increased expression of TLR4 protein (PMID 39971085)
- [Polystyrenes results in increased abundance of Microplastics] which results in increased expression of TNF protein (PMID 39971085)

Effects on cell and tissue processes:
- [Microplastics results in increased abundance of Polystyrenes] which affects glutathione metabolic process, in Aorta (PMID 39087870)
- [[Microplastics results in increased abundance of Polystyrenes] which affects glutathione metabolic process] which results in decreased abundance of Glutathione, in Aorta (PMID 39087870)
- [Polystyrenes results in increased abundance of Microplastics] which affects host-mediated regulation of intestinal microbiota composition, in Intestines (PMID 39971085)
- [Microplastics results in increased abundance of Polystyrenes] which results in increased leukocyte migration involved in inflammatory response, in Aorta (PMID 39087870)
- [Microplastics results in increased abundance of Polystyrenes] which results in increased lipid oxidation, in Aorta (PMID 39087870)
- [[Microplastics results in increased abundance of Polystyrenes] which results in increased lipid oxidation] which results in increased abundance of Malondialdehyde, in Aorta (PMID 39087870)
- [Polystyrenes results in increased abundance of Microplastics] which affects prostaglandin metabolic process, in Colon (PMID 39971085)
- [[Polystyrenes results in increased abundance of Microplastics] which affects prostaglandin metabolic process] which results in decreased abundance of Dinoprostone, in Colon (PMID 39971085)
- [Microplastics results in increased abundance of Polystyrenes] which results in decreased superoxide dismutase activity, in Aorta (PMID 39087870)
